ModelSEED biochemistry: compounds

Acetylacetone (cpd11181): formula C5H8O2, charge 0, mass 100.0; SMILES CC(=O)CC(C)=O; InChIKey YRKCREAYFQTBPV-UHFFFAOYSA-N; synonyms 2,4-Dioxopentane; 2,4-dioxopentane; 2,4-pentadione; 2,4-pentanedione; ACAC; CH3-CO-CH2-CO-CH3; Hacac; Pentane-2,4-dione; KEGG C15499; MetaCyc CPD-8879; ChEBI 14750; reaction: O2 + Acetylacetone => Acetate + H+ + 2-Oxopropanal (rxn04964)
3-Epihydroxymugineic acid (cpd11183): formula C12H18N2O9, charge -2, mass 334.0; SMILES O=C([O-])[C@@H]([NH2+]CC[C@H](O)C(=O)[O-])[C@@H](O)CN1C[C@H](O)[C@H]1C(=O)[O-]; InChIKey QPIOQLJXMZWNFJ-LJASKYJCSA-L; synonyms (2S,3S)-1-[(2S,3S)-3-carboxylato-3-{[(3S)-3-carboxylato-3-hydroxypropyl]ammonio}-2-hydroxypropyl]-3-hydroxyazetidine-2-carboxylate; 3-epihydroxymugineate; epiHMA; KEGG C15501; MetaCyc CPD-7289; ChEBI 58488; reaction: O2 + 2-Oxoglutarate + Mugineic acid => CO2 + Succinate + 3-Epihydroxymugineic acid (rxn04967)
3-Epihydroxy-2'-deoxymugineic acid (cpd11184): formula C12H18N2O8, charge -2, mass 318.0; SMILES O=C([O-])[C@H](CCN1C[C@H](O)[C@H]1C(=O)[O-])[NH2+]CC[C@H](O)C(=O)[O-]; InChIKey UQYFTKWTXJZWBK-JBDRJPRFSA-L; synonyms (2S,3S)-1-[(3S)-3-carboxylato-3-{[(3S)-3-carboxylato-3-hydroxypropyl]aziniumyl}propyl]-3-hydroxyazetidine-2-carboxylate; 3-epihydroxy-2'-deoxymugineate; epiHDMA; KEGG C15502; MetaCyc CPD-7291; ChEBI 58684; reaction: O2 + 2-Oxoglutarate + 2'-Deoxymugineic acid => CO2 + Succinate + 3-Epihydroxy-2'-deoxymugineic acid (rxn04968)
2,3,5,6-Tetrachlorophenol (cpd11187): formula C6HCl4O, charge -1, mass 229.0; SMILES [O-]c1c(Cl)c(Cl)cc(Cl)c1Cl; InChIKey KEWNKZNZRIAIAK-UHFFFAOYSA-M; synonyms 2,3,5,6-tetrachlorophenolate; 2,3,5,6-tetrachlorophenolate anion; 2,3,5,6-tetracholorophenol; 2,3,5,6-tetracholorphenol; KEGG C15505; MetaCyc CPD-10489; ChEBI 59815; reaction: NADPH + O2 + H+ + 2,3,5,6-Tetrachlorophenol => H2O + NADP + Tetrachlorohydroquinone (rxn04972)
Corydaline (cpd11207): formula C22H27NO4, charge 0, mass 369.0; SMILES COc1cc2c(cc1OC)[C@H]1[C@@H](C)c3ccc(OC)c(OC)c3CN1CC2; InChIKey VRSRXLJTYQVOHC-YEJXKQKISA-N; synonyms (+)-Corydaline; (13S,13aR)-2,3,9,10-tetramethoxy-13-methyl-5,8,13,13a-tetrahydro-6H-isoquino[3,2-a]isoquinoline; 2,3,9,10-tetramethoxy-13beta-methyl-13abeta-berbine; KEGG C15530; MetaCyc CORYDALINE; ChEBI 14027; reaction: 2 NADPH + S-Adenosyl-L-methionine + Palmatine <=> 2 NADP + S-Adenosyl-homocysteine + Corydaline (rxn05008)
2'-O-Methylisoliquiritigenin (cpd11208): formula C16H14O4, charge 0, mass 270.0; SMILES COc1cc(O)ccc1C(=O)/C=C/c1ccc(O)cc1; InChIKey PACBGANPVNHGNP-RUDMXATFSA-N; synonyms (2E)-1-(4-hydroxy-2-methoxyphenyl)-3-(4-hydroxyphenyl)prop-2-en-1-one; 4,4'-dihydroxy-2'-methoxy chalcone; 4,4'-dihydroxy-2'-methoxychalcone; KEGG C15531; MetaCyc CPD-3361; ChEBI 519567; reaction: S-Adenosyl-L-methionine + Isoliquiritigenin <=> S-Adenosyl-homocysteine + H+ + 2'-O-Methylisoliquiritigenin (rxn05009)
4-Fluoro-L-threonine (cpd11210): formula C4H8FNO3, charge 0, mass 137.0; SMILES [NH3+][C@H](C(=O)[O-])[C@H](O)CF; InChIKey GTFWIYJIEXNAOL-GBXIJSLDSA-N; synonyms (2S,3S)-2-azaniumyl-4-fluoro-3-hydroxybutanoate; 4-fluorothreonine; KEGG C15533; MetaCyc CPD-12710; ChEBI 57264; reaction: L-Threonine + Fluoroacetaldehyde <=> Acetaldehyde + 4-Fluoro-L-threonine (rxn05014)
Taxuyunnanin C (cpd11212): formula C28H40O8, charge 0, mass 504.0; SMILES C=C1[C@@H](OC(C)=O)CC[C@@]2(C)C[C@H](OC(C)=O)C3=C(C)C[C@H](OC(C)=O)[C@@H]([C@@H](OC(C)=O)[C@H]12)C3(C)C; InChIKey KFFHSFCOKCGBBW-VCPDXWRASA-N; synonyms taxa-4(20),11-diene-2alpha,5alpha,10beta,14beta-tetrayl tetraacetate; KEGG C15537; MetaCyc TAXUYUNNANIN-C; ChEBI 15208; reaction: Acetyl-CoA + 10-Desacetyltaxuyunnanin C <=> CoA + Taxuyunnanin C (rxn05018)
10-Desacetyltaxuyunnanin C (cpd11213): formula C26H38O7, charge 0, mass 462.0; SMILES C=C1[C@@H](OC(C)=O)CC[C@@]2(C)C[C@H](O)C3=C(C)C[C@H](OC(C)=O)[C@@H]([C@@H](OC(C)=O)[C@H]12)C3(C)C; InChIKey RAKDXBHPGCOTQG-SFPMZPPXSA-N; synonyms 10-deacetyltaxuyunnanin C; 10beta-hydroxytaxa-4(20),11-diene-2alpha,5alpha,14beta-triyl triacetate; KEGG C15538; MetaCyc 10-DESACETYLTAXUYUNNANIN-C; ChEBI 11302; reaction: Acetyl-CoA + 10-Desacetyltaxuyunnanin C <=> CoA + Taxuyunnanin C (rxn05018)
Anthocyanin (cpd11219): formula C15H11O, charge 1, mass 206.0; SMILES c1ccc(-c2ccc3ccccc3[o+]2)cc1; InChIKey NWKFECICNXDNOQ-UHFFFAOYSA-N; synonyms flavylium; KEGG C15549; MetaCyc CPD-15025; reaction: UDP-glucose + Anthocyanin => UDP + Anthocyanin 3'-O-beta-D-glucoside (rxn05027)
Anthocyanin 3'-O-beta-D-glucoside (cpd11220): formula C21H21O7, charge 1, mass 384.0; SMILES OC[C@H]1O[C@@H](Oc2cccc(-c3ccc4ccccc4[o+]3)c2)[C@H](O)[C@@H](O)[C@@H]1O; InChIKey LVLDBAMRQAHLTF-YMQHIKHWSA-N; KEGG C15550; reaction: UDP-glucose + Anthocyanin => UDP + Anthocyanin 3'-O-beta-D-glucoside (rxn05027)
S 8308 (cpd11221): formula C16H17ClN3NaO4, charge 0, mass 23.0; SMILES CCCCc1nc(Cl)c(CC(=O)[O-])n1Cc1ccccc1[N+](=O)[O-].[Na+]; InChIKey IOLLRZYQFFZPKF-UHFFFAOYSA-M; synonyms CV 2961; KEGG C15551
PD 123177 (cpd11222): formula C29H27N4O3, charge -1, mass 479.0; SMILES Cc1cc(Cn2cnc3c2CC(C(=O)[O-])N(C(=O)C(c2ccccc2)c2ccccc2)C3)ccc1N; InChIKey KLVDUSUYBDMJKR-UHFFFAOYSA-M; KEGG C15552
PD 123319 (cpd11223): formula C31H31N4O3, charge -1, mass 507.0; SMILES Cc1cc(Cn2cnc3c2C[C@@H](C(=O)[O-])N(C(=O)C(c2ccccc2)c2ccccc2)C3)ccc1N(C)C; InChIKey YSTVFDAKLDMYCR-NDEPHWFRSA-M; KEGG C15553
EXP 3174 (cpd11224): formula C22H19ClN6O2, charge -2, mass 435.0; SMILES CCCCc1nc(Cl)c(C(=O)[O-])n1Cc1ccc(-c2ccccc2-c2nn[n-]n2)cc1; InChIKey HQSBAAGFIFVNQK-UHFFFAOYSA-L; KEGG C15554
Glycolithocholate (cpd11226): formula C26H42NO4, charge -1, mass 432.0; SMILES C[C@H](CCC(=O)NCC(=O)[O-])[C@H]1CC[C@H]2[C@@H]3CC[C@@H]4C[C@H](O)CC[C@]4(C)[C@H]3CC[C@]12C; InChIKey XBSQTYHEGZTYJE-OETIFKLTSA-M; synonyms Glycolithocholic acid; N-(3alpha-hydroxy-5beta-cholan-24-oyl)glycinate; KEGG C15557; MetaCyc GLYCOLITHOCHOLATE; ChEBI 60008; reaction: Adenosine 3-5-bisphosphate + H+ + Sulfoglycolithocholate => 3-phosphoadenylylsulfate + Glycolithocholate (rxn05042)
D-Dopachrome (cpd11232): formula C9H6NO4, charge -1, mass 192.0; SMILES O=C1C=C2C[C@H](C(=O)[O-])NC2=CC1=O; InChIKey VJNCICVKUHKIIV-ZCFIWIBFSA-M; synonyms (2R)-5,6-dioxo-2,3,5,6-tetrahydro-1H-indole-2-carboxylate; D-dopachrome anion; KEGG C15566; MetaCyc CPD-7272, D-DOPACHROME; ChEBI 58782; reaction: H+ + D-Dopachrome => CO2 + DHI (rxn05062)
Flavanone 7-O-[beta-L-rhamnosyl-(1->2)-beta-D-glucoside] (cpd11239): formula C27H32O12, charge 0, mass 548.0; SMILES C[C@@H]1O[C@@H](O[C@H]2[C@H](Oc3ccc4c(c3)OC(c3ccccc3)CC4=O)O[C@H](CO)[C@@H](O)[C@@H]2O)[C@H](O)[C@H](O)[C@H]1O; InChIKey NGCDNNXVUMHGTD-UJZKHPIGSA-N; synonyms 4-oxo-2-phenyl-3,4-dihydro-2H-chromen-7-yl 2-O-(6-deoxy-alpha-L-mannopyranosyl)-beta-D-glucopyranoside; Flavanone 7-O-[alpha-L-rhamnosyl-(1->2)-beta-D-glucoside]; flavanone 7-O-[alpha-L-rhamnosyl-(1->2)-beta-D-glucoside]; KEGG C15579; ChEBI 79985; reaction: UDP-L-rhamnose + Flavanone 7-O-glucoside <=> UDP + H+ + Flavanone 7-O-[beta-L-rhamnosyl-(1->2)-beta-D-glucoside] (rxn05078)
Flavonol 7-O-beta-D-glucoside (cpd11240): formula C21H20O9, charge 0, mass 415.0; SMILES O=c1c(O)c(-c2ccccc2)oc2cc(O[C@@H]3O[C@H](CO)[C@@H](O)[C@H](O)[C@H]3O)ccc12; InChIKey HSJJASSXKUPKOL-OWQBGRFZSA-N; KEGG C15580; reaction: UDP-glucose + Flavonol => UDP + Flavonol 7-O-beta-D-glucoside (rxn05079)
Flavonol 3-O-beta-D-glucosyl-(1->2)-beta-D-glucosyl-(1->2)-beta-D-glucoside (cpd11242): formula C33H40O18, charge 0, mass 724.0; SMILES O=c1c(O[C@@H]2O[C@H](CO)[C@@H](O)[C@H](O)[C@H]2O[C@@H]2O[C@H](CO)[C@@H](O)[C@H](O)[C@H]2O[C@@H]2O[C@H](CO)[C@@H](O)[C@H](O)[C@H]2O)c(-c2ccccc2)oc2ccccc12; InChIKey LQYJTXHCPZHHLY-AAMLXSRYSA-N; KEGG C15582; reaction: UDP-glucose + Flavonol 3-O-beta-D-glucosyl-(1->2)-beta-D-glucoside <=> UDP + H+ + Flavonol 3-O-beta-D-glucosyl-(1->2)-beta-D-glucosyl-(1->2)-beta-D-glucoside (rxn05081)
Glycol (cpd11247): formula C2H6O2, charge 0, mass 62.0; reaction: H2O + 2 H+ + Epoxide <=> Glycol (rxn06254)
2-Acetyl-6-(3-acetyl-2,4,6-trihydroxy-5-methylphenyl)-3-hydroxy-6- methyl-2,4-cyclohexadien-1-one (cpd11249): formula C18H17O7, charge -1, mass 345.0; SMILES CC(=O)C1=C([O-])C=C[C@](C)(c2c(O)c(C)c(O)c(C(C)=O)c2O)C1=O; InChIKey AMFXPHNKTUIKLV-GOSISDBHSA-M; synonyms (4R)-2-acetyl-4-(3-acetyl-2,4,6-trihydroxy-5-methylphenyl)-4-methyl-3-oxocyclohexa-1,5-dien-1-olate; (6R)-2-Acetyl-6-(3-acetyl-2,4,6-trihydroxy-5-methylphenyl)-3-hydroxy-6-methyl-2,4-cyclohexadien-1-one; (6R)-2-acetyl-6-(3-acetyl-2,4,6-trihydroxy-5-methylphenyl)-3-hydroxy-6-methylcyclohexa-2,4-dien-1-one; 2-Acetyl-6-(3-acetyl-2,4,6-trihydroxy-5-methylphenyl)-3-hydroxy-6-methyl-2,4-cyclohexadien-1-one; reduced-(S)-usnate; KEGG C15591; MetaCyc CPD-7412; ChEBI 58781; reaction: NADH + H+ + (S)-usnate <=> NAD + 2-Acetyl-6-(3-acetyl-2,4,6-trihydroxy-5-methylphenyl)-3-hydroxy-6- methyl-2,4-cyclohexadien-1-one (rxn05084)
6-(2-Amino-2-carboxyethyl)-7,8-dioxo-7,8-dihydroquinoline-2,4- dicarboxylate (cpd11251): formula C14H12N2O8, charge -2, mass 336.0; reaction: 3 O2 + 6-(2-Amino-2-carboxyethyl)-7,8-dioxo-7,8-dihydroquinoline-2,4- dicarboxylate <=> 2 H2O + 2 H2O2 + H+ + Pyrroloquinoline-quinone (rxn05086)
Prenal (cpd11253): formula C5H8O, charge 0, mass 84.0; reaction: H2O + O2 + Prenyl-L-cysteine <=> H2O2 + L-Cysteine + Prenal (rxn05089)
N-Formyl-D-kynurenine (cpd11254): formula C11H12N2O4, charge 0, mass 236.0; SMILES [NH3+][C@H](CC(=O)c1ccccc1NC=O)C(=O)[O-]; InChIKey BYHJHXPTQMMKCA-MRVPVSSYSA-N; synonyms (2R)-2-ammonio-4-(2-formamidophenyl)-4-oxobutanoate; (2R)-2-azaniumyl-4-(2-formamidophenyl)-4-oxobutanoate; KEGG C15605; ChEBI 60051; reaction: O2 + D-Tryptophan => N-Formyl-D-kynurenine (rxn05090)
Senecionine N-oxide (cpd11261): formula C18H25NO6, charge 0, mass 351.0; SMILES C/C=C1/C[C@@H](C)[C@@](C)(O)C(=O)OCC2=CC[N+]3([O-])CC[C@@H](OC1=O)[C@@H]23; InChIKey PLGBHVNNYDZWGZ-GPUZEBNTSA-N; synonyms 12-hydroxysenecionan-11,16-dione 4-oxide; KEGG C15612; MetaCyc CPD-8987; ChEBI 52070; reaction: NADPH + O2 + H+ + Senecionine => H2O + NADP + Senecionine N-oxide (rxn05101)
7-Hydroxyisoflavone (cpd11264): formula C15H9O3, charge -1, mass 238.0; SMILES O=c1c(-c2ccccc2)coc2cc([O-])ccc12; InChIKey WMKOZARWBMFKAS-UHFFFAOYSA-M; KEGG C15615; reaction: S-Adenosyl-L-methionine + 7-Hydroxyisoflavone <=> S-Adenosyl-homocysteine + 7-Methoxyisoflavone (rxn05102)
7-Methoxyisoflavone (cpd11265): formula C16H12O3, charge 0, mass 252.0; SMILES COc1ccc2c(=O)c(-c3ccccc3)coc2c1; InChIKey IECSQLKWZBEUGA-UHFFFAOYSA-N; KEGG C15616; reaction: S-Adenosyl-L-methionine + 7-Hydroxyisoflavone <=> S-Adenosyl-homocysteine + 7-Methoxyisoflavone (rxn05102)
Pirinixic acid (cpd11266): formula C14H13ClN3O2S, charge -1, mass 322.0; SMILES Cc1cccc(Nc2cc(Cl)nc(SCC(=O)[O-])n2)c1C; InChIKey SZRPDCCEHVWOJX-UHFFFAOYSA-M; KEGG C15617
GC-1 (cpd11267): formula C20H23O4, charge -1, mass 327.0; SMILES Cc1cc(OCC(=O)[O-])cc(C)c1Cc1ccc(O)c(C(C)C)c1; InChIKey QNAZTOHXCZPOSA-UHFFFAOYSA-M; synonyms Sobetirome; KEGG C15618
Am 580 (cpd11268): formula C22H24NO3, charge -1, mass 350.0; SMILES CC1(C)CCC(C)(C)c2cc(C(=O)Nc3ccc(C(=O)[O-])cc3)ccc21; InChIKey SZWKGOZKRMMLAJ-UHFFFAOYSA-M; KEGG C15619
GW 6471 (cpd11269): formula C35H36F3N3O5, charge 0, mass 635.0; SMILES CCOC(=O)NC[C@H](Cc1ccc(OCCc2nc(-c3ccccc3)oc2C)cc1)N/C(C)=C\C(=O)c1ccc(C(F)(F)F)cc1; InChIKey UEPVEQWUZJXOKB-DYQICHDWSA-N; KEGG C15620
GW 7647 (cpd11270): formula C29H45N2O3S, charge -1, mass 501.0; SMILES CC(C)(Sc1ccc(CCN(CCCCC2CCCCC2)C(=O)NC2CCCCC2)cc1)C(=O)[O-]; InChIKey PKNYXWMTHFMHKD-UHFFFAOYSA-M; KEGG C15622
GW 9544 (cpd11271): formula C31H29N2O5, charge -1, mass 509.0; SMILES C/C(=C/C(=O)c1ccccc1)N[C@@H](Cc1ccc(OCCc2nc(-c3ccccc3)oc2C)cc1)C(=O)[O-]; InChIKey GGUVRMBIEPYOKL-WMVCGJOFSA-M; synonyms GW 409544; KEGG C15623
GW 2433 (cpd11272): formula C28H27Cl3FN2O4, charge -1, mass 579.0; SMILES CC(C)(Oc1ccc(CCCN(CCc2c(F)cccc2Cl)C(=O)Nc2cccc(Cl)c2Cl)cc1)C(=O)[O-]; InChIKey YMWJDWJXIXITMD-UHFFFAOYSA-M; KEGG C15624
GW 0742 (cpd11273): formula C21H16F4NO3S2, charge -1, mass 470.0; SMILES Cc1cc(SCc2sc(-c3ccc(C(F)(F)F)c(F)c3)nc2C)ccc1OCC(=O)[O-]; InChIKey HWVNEWGKWRGSRK-UHFFFAOYSA-M; KEGG C15625